superpathway of 5-aminoimidazole ribonucleotide biosynthesis

7 reactions in ModelSEED biochemistry, ordered through shared intermediates.

1. 5-phosphoribosylamine:diphosphate phospho-alpha-D-ribosyltransferase (glutamate-amidating) (rxn00790): H2O + L-Glutamine + PRPP => PPi + L-Glutamate + 5-Phosphoribosylamine. EC 2.4.2.14; dG'0 -15.5 +/- 0.7 kcal/mol (eQuilibrator)
2. 5-Phospho-D-ribosylamine:glycine ligase (ADP-forming) (rxn02895): ATP + Glycine + 5-Phosphoribosylamine <=> ADP + Phosphate + H+ + GAR. EC 6.3.4.13; dG'0 -3.8 +/- 0.6 kcal/mol (eQuilibrator)
3. 10-Formyltetrahydrofolate:5'-phosphoribosylglycinamide formyltransferase (rxn03004): 10-Formyltetrahydrofolate + GAR <=> H+ + Tetrahydrofolate + N-Formyl-GAR. EC 2.1.2.2
4. 5'-Phosphoribosylformylglycinamide:L-glutamine amido-ligase (ADP-forming) (rxn03084): H2O + ATP + L-Glutamine + N-Formyl-GAR => ADP + Phosphate + L-Glutamate + H+ + 5'-Phosphoribosylformylglycinamidine. EC 6.3.5.3
5. 2-(Formamido)-N1-(5-phosphoribosyl)acetamidine cyclo-ligase (ADP-forming) (rxn02937): ADP + Phosphate + H+ + AIR => ATP + 5'-Phosphoribosylformylglycinamidine. EC 6.3.3.1
6. glycinamide ribonucleotide transformylase (rxn04783): ATP + Formate + GAR <=> ADP + Phosphate + H+ + N-Formyl-GAR. EC 2.1.2.-
7. unnamed reaction (rxn43869): GAR + FORMYL-THF-GLU-N <=> H+ + N-Formyl-GAR + THF-GLU-N. EC 2.1.2.2

Classes: Purine Nucleotide De Novo Biosynthesis; Purine Nucleotide Biosynthesis; Nucleoside and Nucleotide Biosynthesis

Contains: 5-aminoimidazole ribonucleotide biosynthesis I; 5-aminoimidazole ribonucleotide biosynthesis II